# 5SHpETE (made or released through ALOX5+LTC4S+ALOX5AP)
Organism: Homo sapiens

Receptors in cell-cell communication lists:
1. OXER1 (Oxoeicosanoid receptor 1): listed by CellPhoneDB v5; Signaling by Lipoxin/Leukotriene; ligand-receptor